Pathway: NAD(+) biosynthesis
Organism: Clostridium novyi (strain NT)

Class: Cofactor biosynthesis

Sub-pathway: deamido-NAD(+) from nicotinate D-ribonucleotide
Step 1 of 1: Probable nicotinate-nucleotide adenylyltransferase, gene nadD (NT01CX_0075), UniProt A0Q1T2, EC 2.7.7.18
  nicotinate beta-D-ribonucleotide + ATP + H(+) = deamido-NAD(+) + diphosphate [RHEA:22860]
  Evidence for the pathway: by sequence model

Sub-pathway: quinolinate from iminoaspartate
Step 1 of 1: Quinolinate synthase, gene nadA (NT01CX_0090), UniProt A0Q1U7, EC 2.5.1.72
  iminosuccinate + dihydroxyacetone phosphate => quinolinate + phosphate + 2 H2O + H(+) [RHEA:25888]
  Cofactors: [4Fe-4S] cluster
  Location: Cytoplasm
  Evidence for the pathway: by sequence model
